SynGO synapse annotation of C9orf72
Organism: Mus musculus
Type: Gene Ontology causal activity model
Rationale: Figure 1: biochemical fractions of mouse forebrain show C9orf72 to be localized to both the pre- and post-synaptic compartment. Figure 2: IP+WB of PSD95 (DLG4) yields C9orf72 and Rab39b (Fig. 2a). Immunofluorescent imaging from C9-WT mossy fiber synapses demonstrated partial overlap of C9orf72 with pre-synaptic (Synpr), post-synaptic (PSD-95), and dendritic (MAP 2) proteins (Fig. 2c). C9orf72 was partially co-localized with Rab39b in the mossy fiber synapse region of C9-WT mice (Fig. 2c), indicating that C9orf72 shares synaptic localization with previously identified interactors.. Experimental description: M&M: "Knockout C9orf72 mice were obtained through a generous gift from" antibody: C9orf72, GeneTex, GTX634482, Ms monoclonal
Gene products: C9orf72

Annotated activities:
1. activity of C9orf72 [PMID 31651360]
   occurs in: postsynapse (part of hippocampal mossy fiber to CA3 synapse) [PMID 31651360]

2. activity of C9orf72 [PMID 31651360]
   occurs in: postsynapse (part of glutamatergic synapse (part of forebrain)) [PMID 31651360]